A drug

Properties
  Source: Gentiana macrophylla, Gentiana straminea, Gentiana crassicaulis, Gentiana dahurica
  Component: Alkaloid, Gentianine, Gentianidine

Name of this drug: Gentiana macrophylla root (Non-JPS)
KEGG drug D10233
Also called: Gentianae macrophyllae radix; Large gentian root

Classification
  Risk category of Japanese OTC drugs > Second-class OTC drugs > Crude drugs > Gentian macrophylla root
  Risk category of Japanese OTC drugs > Third-class OTC drugs > Crude drugs > Gentiana macrophylla root
  Traditional Chinese Medicine in Japan > Crude drugs > Drugs for dampness > Antirheumatic drugs
  Crude drugs > Dicot plants: asterids > Gentianaceae (gentian family)
  Drugs listed in the Japanese Pharmacopoeia > Crude drugs (non-JPS)

Comment
  Gentianaceae (gentian family) Gentiana macrophylla, Gentiana straminea, Gentiana crassicaulis, Gentiana dahurica root; Standards for non-pharmacopoeial crude drugs

Cross-references
  PubChem: 163312264
